Organism: Homo sapiens

Regulation collected from pathway and interaction resources:
1. Binding partners, no direction known: COIL [HPRD, SPIKE; PMID 16713569, 17145710]; TRIP13 [HPRD, HuRI, IntAct, SPIKE; PMID 16189514, 25416956]

Intercellular roles and location: intracellular, transmembrane

Target: CYB5R2
Identifier: Q6BCY4
Protein name: NADH-cytochrome b5 reductase 2